Left side:
- dodecanoate: CHEBI:18262; formula C12H23O2, charge -1; SMILES CCCCCCCCCCCC(=O)[O-]
- ATP [ATP(4−)]: CHEBI:30616; formula C10H12N5O13P3, charge -4; SMILES Nc1ncnc2c1ncn2[C@@H]1O[C@H](COP(=O)([O-])OP(=O)([O-])OP(=O)([O-])[O-])[C@@H](O)[C@H]1O
- CoA [coenzyme A(4−)]: CHEBI:57287; formula C21H32N7O16P3S, charge -4; SMILES CC(C)(COP(=O)([O-])OP(=O)([O-])OC[C@H]1O[C@@H](n2cnc3c(N)ncnc32)[C@H](O)[C@@H]1OP(=O)([O-])[O-])[C@@H](O)C(=O)NCCC(=O)NCCS
Right side:
- dodecanoyl-CoA [lauroyl-CoA(4−)]: CHEBI:57375; formula C33H54N7O17P3S, charge -4; SMILES CCCCCCCCCCCC(=O)SCCNC(=O)CCNC(=O)[C@H](O)C(C)(C)COP(=O)([O-])OP(=O)([O-])OC[C@H]1O[C@@H](n2cnc3c(N)ncnc32)[C@H](O)[C@@H]1OP(=O)([O-])[O-]
- AMP [adenosine 5'-monophosphate(2−)]: CHEBI:456215; formula C10H12N5O7P, charge -2; SMILES Nc1ncnc2c1ncn2[C@@H]1O[C@H](COP(=O)([O-])[O-])[C@@H](O)[C@H]1O
- diphosphate [diphosphate(3−)]: CHEBI:33019; formula HO7P2, charge -3; SMILES O=P([O-])([O-])OP(=O)([O-])O
Reaction SMILES (left to right): CCCCCCCCCCCC(=O)[O-].NC1=NC=NC2=C1N=CN2[C@@H]1O[C@H](COP(=O)([O-])OP(=O)([O-])OP(=O)([O-])[O-])[C@@H](O)[C@H]1O.CC(C)(COP(=O)([O-])OP(=O)([O-])OC[C@H]1O[C@@H](N2C=NC3=C2N=CN=C3N)[C@H](O)[C@@H]1OP(=O)([O-])[O-])[C@@H](O)C(=O)NCCC(=O)NCCS>>CCCCCCCCCCCC(=O)SCCNC(=O)CCNC(=O)[C@H](O)C(C)(C)COP(=O)([O-])OP(=O)([O-])OC[C@H]1O[C@@H](N2C=NC3=C2N=CN=C3N)[C@H](O)[C@@H]1OP(=O)([O-])[O-].NC1=NC=NC2=C1N=CN2[C@@H]1O[C@H](COP(=O)([O-])[O-])[C@@H](O)[C@H]1O.O=P([O-])([O-])OP(=O)([O-])O
Status: approved, chemically balanced.

Enzymes curated in Swiss-Prot (27 proteins, 10 organisms):
- Arabidopsis thaliana (Mouse-ear cress): 4CLL5, Peroxisomal OPC-8:0-CoA ligase 1 (Q84P21; physiological direction left-to-right; experimental; PMID:18267944); 4CLL9, 4-coumarate--CoA ligase-like 9 (Q84P23; physiological direction left-to-right; experimental; PMID:18267944); LACS7, Long chain acyl-CoA synthetase 7, peroxisomal (Q8LKS5; physiological direction left-to-right; experimental; PMID:12366803)
- Bos taurus (Bovine): ACSM1, Acyl-coenzyme A synthetase ACSM1, mitochondrial (Q9BEA2; physiological direction left-to-right; experimental; PMID:11382754)
- Escherichia coli (strain K12): fadK, Medium-chain fatty-acid--CoA ligase (P38135; experimental; PMID:19477415); fadD, Long-chain-fatty-acid--CoA ligase (P69451; physiological direction left-to-right; experimental; PMID:15213221)
- Mus musculus (Mouse): Acsm4, Acyl-coenzyme A synthetase ACSM4, mitochondrial (Q80W40; physiological direction left-to-right; by similarity); Acsm1, Acyl-coenzyme A synthetase ACSM1, mitochondrial (Q91VA0; physiological direction left-to-right; experimental; PMID:11470804, PMID:12709059); Acsl6, Long-chain-fatty-acid--CoA ligase 6 (Q91WC3; physiological direction left-to-right; by similarity); Acsl3, Fatty acid CoA ligase Acsl3 (Q9CZW4; physiological direction left-to-right; by similarity)
- Mycobacterium avium: mig, Medium-chain acyl-CoA ligase Mig (O33855; physiological direction left-to-right; experimental; PMID:11690636, PMID:19477415)
- Mycobacterium tuberculosis (strain ATCC 25618 / H37Rv): fadD6, Medium/long-chain-fatty-acid--CoA ligase FadD6 (O05307; physiological direction left-to-right; experimental; PMID:15984864, PMID:19182784); fadD8, Medium/long-chain-fatty-acid--CoA ligase FadD8 (O06417; physiological direction left-to-right; experimental; PMID:19182784); fadD15, Long-chain-fatty-acid--CoA ligase FadD15 (O53521; physiological direction left-to-right; experimental; PMID:19182784); fadD17, Medium/long-chain-fatty-acid--CoA ligase FadD17 (O53551; physiological direction left-to-right; experimental; PMID:19182784); fadD13, Long-chain-fatty-acid--CoA ligase FadD13 (P9WQ37; physiological direction left-to-right; experimental; PMID:19182784); fadD19, Medium/long-chain-fatty-acid--CoA/3-oxocholest-4-en-26-oate--CoA ligase (P9WQ51; physiological direction left-to-right; experimental; PMID:15042094, PMID:15984864, PMID:19182784)
- Rattus norvegicus (Rat): Acsl6, Long-chain-fatty-acid--CoA ligase 6 (P33124; physiological direction left-to-right; experimental; PMID:8973631); Acsl3, Fatty acid CoA ligase Acsl3 (Q63151; physiological direction left-to-right; experimental; PMID:8663269); Acsm4, Acyl-coenzyme A synthetase ACSM4, mitochondrial (Q7TN78; physiological direction left-to-right; experimental; PMID:12709059)
- Saccharomyces cerevisiae (strain ATCC 204508 / S288c) (Baker's yeast): FAA1, Long-chain-fatty-acid--CoA ligase 1 (P30624; physiological direction left-to-right; experimental; PMID:8206942); FAA2, Long-chain-fatty-acid--CoA ligase 2 (P39518; physiological direction left-to-right; experimental; PMID:8206942)
- Homo sapiens (Human): ACSL3, Fatty acid CoA ligase Acsl3 (O95573; physiological direction left-to-right; by similarity); ACSM4, Acyl-coenzyme A synthetase ACSM4, mitochondrial (P0C7M7; physiological direction left-to-right; by similarity); ACSM1, Acyl-coenzyme A synthetase ACSM1, mitochondrial (Q08AH1; physiological direction left-to-right; by similarity); ACSL6, Long-chain-fatty-acid--CoA ligase 6 (Q9UKU0; physiological direction left-to-right; by similarity)
- Pongo abelii (Sumatran orangutan) (Pongo pygmaeus abelii): ACSL3, Fatty acid CoA ligase Acsl3 (Q5R668; physiological direction left-to-right; by similarity)

Literature: PMID:15984864, PMID:15042094, PMID:15213221, PMID:12366803, PMID:19477415, PMID:18267944, PMID:19182784, PMID:8973631, PMID:8206942, PMID:11470804, PMID:12709059

These participants make up RHEA:33623: dodecanoate + ATP + CoA = dodecanoyl-CoA + AMP + diphosphate
Gene Ontology function: GO:0031956 medium-chain fatty acid-CoA ligase activity
Specific form of: a medium-chain fatty acid + ATP + CoA = a medium-chain fatty acyl-CoA + AMP + diphosphate (RHEA:48340)
